Pathway figure: Lignin biosynthesis pathway
Paper: Roles of lignin biosynthesis and regulatory genes in plant development. Jinmi Yoon, et al. J Integr Plant Biol. 2015 Nov;57(11):902-912. PMC5111759, F1
